twitching motility protein PilI type 4 fimbrial biogenesis protein PilI (pilI, PA0410)

Organism: Pseudomonas aeruginosa PAO1
Location: Cytoplasmic
General function: chemotaxis, signal transduction
Specific function: signal transducer activity

Gene Ontology:
Component: intracellular
Function: signal transducer activity
Process: chemotaxis; signal transduction